pyochelin biosynthesis

Organisms with evidence: Escherichia coli IHE3034, Vibrio anguillarum serovar O1, Pseudomonas aeruginosa, Yersinia pestis
Source: MetaCyc
The source copy stores no step order; order and directions below are inferred from shared metabolites.

Reaction steps:
1. L-cysteine + ATP + H+ => (L-cysteinyl)adenylate + diphosphate (RXN-11115)
   enzyme: L-cysteine adenylase [Escherichia coli IHE3034], encoded by clbJ (Q0P7K0), clbK (Q0P7K1)
   enzyme: L-cysteine adenylase [Vibrio anguillarum serovar O1], encoded by angR (Q6W4T3)
   enzyme: L-cysteine adenylase [Pseudomonas aeruginosa], encoded by pchE (Q9RFM8)
2. (L-cysteinyl)adenylate + a [PchE non-ribosomal peptide synthase] => an L-cysteinyl-[PchE non-ribosomal peptide synthase] + AMP + H+ (RXN-11125)
   enzyme: PchE [Pseudomonas aeruginosa], encoded by pchE (Q9RFM8)
   follows step 8, 5
3. H+ + salicylate + ATP => (salicyl)adenylate + diphosphate (RXN-11113)
   enzyme: salicyl-AMP ligase [Yersinia pestis], encoded by ybtE (Q56950)
4. (salicyl)adenylate + a [PchE non-ribosomal peptide synthase] => a salicyl-[PchE non-ribosomal peptide synthase] + AMP + H+ (RXN-19466)
   enzyme: salicylate-[PchE non-ribosomal peptide synthase] ligase [Pseudomonas aeruginosa], encoded by pchD (PA4228)
   follows step 8, 5
5. a salicyl-[PchE non-ribosomal peptide synthase] + an L-cysteinyl-[PchE non-ribosomal peptide synthase] => salicyl-L-cysteinyl-[PchE non-ribosomal peptide synthas] + a [PchE non-ribosomal peptide synthase] + H+ (RXN-19469)
   enzyme: salycilate-cysteine ligase [Pseudomonas aeruginosa], encoded by pchE (Q9RFM8)
   follows step 2
6. salicyl-L-cysteinyl-[PchE non-ribosomal peptide synthas] => hydroxyphenyl-thiazolinyl-[PchE non-ribosomal peptide synthase] + H2O (RXN-11118)
   enzyme: salicyl-L-cystein cyclase [Pseudomonas aeruginosa], encoded by pchE (Q9RFM8)
7. (L-cysteinyl)adenylate + a [PchF non-ribosomal peptide synthase protein] => an L-cysteinyl-[PchF non-ribosomal peptide synthase] + AMP + H+ (RXN-11117)
   enzyme: PchF-cysteine ligase [Pseudomonas aeruginosa], encoded by pchF (PA4225)
   follows step 11, 1
8. an L-cysteinyl-[PchF non-ribosomal peptide synthase] + hydroxyphenyl-thiazolinyl-[PchE non-ribosomal peptide synthase] => hydroxyphenyl-4,2-bis-thiazolinyl-[PchF non-ribosomal peptide synthase] + H2O + a [PchE non-ribosomal peptide synthase] + H+ (RXN-11120)
   enzyme: hydroxyphenyl-4,2-bis-thiazoline synthase, gene not recorded (protein PchF)
   enzyme: hydroxyphenyl-4,2-bis-thiazoline synthase [Pseudomonas aeruginosa], encoded by pchF (PA4225)
   follows step 6
9. hydroxyphenyl-4,2-bis-thiazolinyl-[PchF non-ribosomal peptide synthase] + NADPH + H+ => N-desmethyl-pyochelin-[PchF non-ribosomal peptide synthase] + NADP+ (RXN-11121)
   enzyme: hydroxyphenyl-4,2-bis-thiazoline reductase [Pseudomonas aeruginosa], encoded by pchG (Q9HWG5)
10. S-adenosyl-L-methionine + N-desmethyl-pyochelin-[PchF non-ribosomal peptide synthase] => pyochelinyl-[PchF non-ribosomal peptide synthase] + S-adenosyl-L-homocysteine + H+ (RXN-11122)
   enzyme: N-desmethyl-pyochelin:SAM methyltransferase, gene not recorded (protein PchF)
   enzyme: N-desmethyl-pyochelin:SAM methyltransferase [Pseudomonas aeruginosa], encoded by pchF (PA4225)
11. pyochelinyl-[PchF non-ribosomal peptide synthase] + H2O => pyochelin + a [PchF non-ribosomal peptide synthase protein] + H+ (RXN-11123)
   enzyme: pyochelin:PchF thioesterase [Pseudomonas aeruginosa], encoded by pchF (PA4225)

Genes (8): clbJ, angR, pchE, clbK, ybtE, pchD, pchF, pchG

Identifier: PWY-6408
Pathway class: Siderophore and Metallophore Biosynthesis
Expected taxonomic range: Bacteria
